GlvR2 regulon
Bacillus pumilus SAFR-032, RegPrecise 3

Biological process: Maltose utilization
Effector: Maltose-6-phosphate
Regulator family: RpiR
Regulator locus tag: BPUM_0659
Regulog: GlvR2 - Bacillales
Regulator type: Transcription factor
Size: 3 genes in 2 operons
Method: comparative genomics reconstruction; positions are relative to the first gene's start codon

Regulated operons:
Operon glvC-glvA
  Site: TGAAAATATTTTCTTTCTGTGAAAA at -130 (score 7.1)
  glvC (BPUM_0660): PTS system, maltose-specific IIC component (EC 2.7.1.69) / PTS system, maltose-specific IIB component (EC 2.7.1.69)
  glvA (BPUM_0661): Maltose-6'-phosphate glucosidase (EC 3.2.1.122)
Operon glvR2
  Site: AGATTATATTTTCACAGAAAGAAAA at -51 (score 5.4)
  glvR2 (BPUM_0659): Transcriptional regulator of maltose utilization, RpiR family
